L-valine biosynthesis in Rickettsia bellii (strain RML369-C)

Class: Amino-acid biosynthesis

Sub-pathway: L-valine from pyruvate
Step 4 of 4: Probable branched-chain-amino-acid aminotransferase, gene ilvE (RBE_0741), UniProt Q1RIJ2, EC 2.6.1.42
  L-leucine + 2-oxoglutarate = 4-methyl-2-oxopentanoate + L-glutamate [RHEA:18321]
  L-isoleucine + 2-oxoglutarate = (S)-3-methyl-2-oxopentanoate + L-glutamate [RHEA:24801]
  L-valine + 2-oxoglutarate = 3-methyl-2-oxobutanoate + L-glutamate [RHEA:24813]
  Cofactors: pyridoxal 5'-phosphate
